A KEGG ortholog group

## Pathways
- Circadian rhythm - plant (map04712)

## Functional classification
- KEGG Orthology (KO) > Brite Hierarchies > Protein families: genetic information processing > Ubiquitin system
- Ubiquitin system > Ubiquitin ligases (E3) > Multi subunit type E3 > SCF complex > Target recognizing subunit (F-box)

This ortholog is clock-associated PAS protein ZTL.
KEGG ortholog K12115
Symbol: ZTL

## Genes in model organisms
- Arabidopsis thaliana (thale cress): ZTL
- Oryza sativa japonica (Japanese rice): 4328313, OsJ_22473

## References
- Nelson DC et al. FKF1, a clock-controlled gene that regulates the transition to flowering in Arabidopsis. Cell 101:331-40 (2000) doi:10.1016/s0092-8674(00)80842-9
- Han L et al. Formation of an SCF(ZTL) complex is required for proper regulation of circadian timing. Plant J 40:291-301 (2004) doi:10.1111/j.1365-313X.2004.02207.x
